leukemia
Mus musculus, PhosphoSitePlus disease-associated sites

Proteins with increased modification (1):
- Stat5a (signal transducer and activator of transcription 5A): S725-p increased; S779-p increased; PMID 24263804

Proteins with other changes (1):
- Bub1b (BUB1B, mitotic checkpoint serine/threonine kinase): K243-ac mutation of site (mutated site develop cancers in mice); PMID 23878276
